Lipid IV(A) biosynthesis in Shewanella baltica (strain OS185)

Class: Glycolipid biosynthesis

Sub-pathway: lipid IV(A) from (3R)-3-hydroxytetradecanoyl-[acyl-carrier-protein] and UDP-N-acetyl-alpha-D-glucosamine
Step 2 of 6: UDP-3-O-acyl-N-acetylglucosamine deacetylase, gene lpxC (Shew185_0406), UniProt A6WID6, EC 3.5.1.108
  a UDP-3-O-[(3R)-3-hydroxyacyl]-N-acetyl-alpha-D-glucosamine + H2O = a UDP-3-O-[(3R)-3-hydroxyacyl]-alpha-D-glucosamine + acetate [RHEA:67816]
  Cofactors: Zn(2+)
  Function: Catalyzes the hydrolysis of UDP-3-O-myristoyl-N-acetylglucosamine to form UDP-3-O-myristoylglucosamine and acetate, the committed step in lipid A biosynthesis.
  Evidence for the pathway: by sequence model
Step 4 of 6: UDP-2,3-diacylglucosamine hydrolase, gene lpxH (Shew185_1588), UniProt A6WLP6, EC 3.6.1.54
  UDP-2-N,3-O-bis[(3R)-3-hydroxytetradecanoyl]-alpha-D-glucosamine + H2O = 2-N,3-O-bis[(3R)-3-hydroxytetradecanoyl]-alpha-D-glucosaminyl 1-phosphate + UMP + 2 H(+) [RHEA:25213]
  Cofactors: Mn(2+)
  Location: Cell inner membrane; Peripheral membrane protein; Cytoplasmic side
  Function: Hydrolyzes the pyrophosphate bond of UDP-2,3-diacylglucosamine to yield 2,3-diacylglucosamine 1-phosphate (lipid X) and UMP by catalyzing the attack of water at the alpha-P atom. Involved in the biosynthesis of lipid A, a phosphorylated glycolipid that anchors the lipopolysaccharide to the outer membrane of the cell.
  Evidence for the pathway: by sequence model
Step 6 of 6: Tetraacyldisaccharide 4'-kinase, gene lpxK (Shew185_1669), UniProt A6WLX5, EC 2.7.1.130
  a lipid A disaccharide + ATP = a lipid IVA + ADP + H(+) [RHEA:67840]
  Function: Transfers the gamma-phosphate of ATP to the 4'-position of a tetraacyldisaccharide 1-phosphate intermediate (termed DS-1-P) to form tetraacyldisaccharide 1,4'-bis-phosphate (lipid IVA).
  Evidence for the pathway: by sequence model
